Curated chemical-gene interactions, Comparative Toxicogenomics Database
Organism: Sus scrofa

The compound results in increased activity of protein:
- CFTR (PMID 15001557)

Effects on cell and tissue processes:
- the compound inhibits the reaction [Colforsin promotes the reaction [Resveratrol results in increased chloride transport]], in Nose, Epithelial Cells (PMID 25946147)

Compound: 3-((3-trifluoromethyl)phenyl)-5-((3-carboxyphenyl)methylene)-2-thioxo-4-thiazolidinone (MeSH C482900)
